ICAD (DNA fragmentation factor subunit alpha, DFFA, UniProt O00273)

Organism: Homo sapiens

Function
Inhibitor of the caspase-activated DNase (DFF40).

Reactions it takes part in
[ICAD:CAD protein] => ICAD

Regulation
ICAD inhibits (-) CAD protein
[ICAD:CAD protein] activates (+) CAD-Topo II-HMG 1-HMG 2-H1
[Caspase-3:Caspase-7:Granzyme B] activates (+) [ICAD:CAD protein]
Caspase-3 activates (+) [ICAD:CAD protein]
Caspase-7 activates (+) [ICAD:CAD protein]
Granzyme B activates (+) [ICAD:CAD protein]
[ICAD:CAD protein] activates (+) ICAD